Gga3 (MGI:MGI:2384159)
Organism: Mus musculus
Type: Gene Ontology causal activity model

Annotated activities:
- Gga3 acts causally upstream of or within positive regulation of protein catabolic process [genetic interaction: PMID 22836275]
- Gga3 acts causally upstream of or within protein localization to lysosome [mutant phenotype: PMID 25592972]
- Gga3 has small GTPase binding [sequence orthology: GO_REF:0000008]
Other statements:
- Gga3 (located in trans-Golgi network) [sequence orthology: GO_REF:0000008]